EC 1.16.1.4: cob(II)alamin reductase (BRENDA)
Reaction: 2 cob(I)alamin + NAD+ = 2 cob(II)alamin + NADH + H+
Class: Oxidoreductases > Oxidizing metal ions > With NAD+ or NADP+ as acceptor
Synonyms: B12r reductase, EC 1.6.99.9, NADH2:cob(II)alamin oxidoreductase, PduS, reductase, vitamin B12r, vitamin B12r reductase